# Protein naked cuticle homolog 1 (NKD1) (Protein naked cuticle homolog 1, NKD1, UniProt Q969G9)

Organism: Homo sapiens

## Function
Cell autonomous antagonist of the canonical Wnt signaling pathway. May activate a second Wnt signaling pathway that controls planar cell polarity.

## Reactions it takes part in
Protein naked cuticle homolog 1 (NKD1) => Segment polarity protein dishevelled homolog DVL-1 + Phosphate (DVL1+P)